Top associated network functions for miR-141 and miR-200c
miR-200 family expression is downregulated upon neoplastic progression of Barrett’s esophagus. Cameron M Smith, et al. World J Gastroenterol. 2011 Feb 28;17(8):1036-1044. PMC3057147, F1

Top associated network functions for miR-141 and miR-200c. A: Ingenuity Pathway Analysis predicted that the top associated network functions for miR-141 were gene expression, cell death and cell cycle (P = 1 × 10-35). B: The top associated network functions for miR-200c were cell morphology, cellular assembly and organization, cellular function and maintenance (P = 1 × 10-38). Predicted targets of miR-141 or miR-200c are highlighted in grey. Uncolored entries represent molecules that are associated with the pathway but are not predicted miR-141 or miR-200c targets. The P values were derived from a right-tailed Fisher’s exact test to calculate the probability that each predicted miRNA target matches the ascribed network function due to chance alone.

Candidate Homo sapiens genes, from OCR of the figure and alias matching: PAPPA, MTPN, GATM
